PADI2: innate immunity interactions
Curated in InnateDB. Organism: Homo sapiens.

PADI2 deiminates FLG (enzymatic reaction; PADI2 as enzyme, FLG as enzyme target). enzymatic study, PMID 21531719
PADI2 deiminates FLG2 (enzymatic reaction; PADI2 as enzyme, FLG as enzyme target). enzymatic study, PMID 21531719